Relations of Homo sapiens MOGS in Comparative Toxicogenomics Database, through Pathway Commons
This database curates links between chemicals and genes. Its gene-to-gene pairs are inferred by rule, often only because both genes are linked to the same chemical, so the cited papers may not show a direct effect.

MOGS has its expression controlled by ESR1 [PMID 20884965]; FGF2 [PMID 37664457]; INS [PMID 28628672].
MOGS is affected by 3-isobutyl-1-methyl-7H-xanthine [PMID 28628672]; 4,4'-sulfonyldiphenol [PMID 28628672, 34186270]; Bisphenol B [PMID 34186270]; Delta(9)-tetrahydrocannabinol [PMID 29691375]; acrolein [PMID 32699268]; acrylamide [PMID 32763439]; alpha-pinene [PMID 32699268]; benzo[a]pyrene diol epoxide I [PMID 20382639]; bisphenol A [PMID 37567409]; copper(II) sulfate [PMID 19549813]; cyclosporin A [PMID 20106945, 25562108, 27989131]; dexamethasone [PMID 28628672]; doxorubicin [PMID 29803840]; ethyl methanesulfonate [PMID 23649840]; formaldehyde [PMID 23649840]; genistein [PMID 20884965]; indometacin [PMID 28628672]; ivermectin [PMID 32959892]; lead(0) [PMID 19921347]; menadione [PMID 20044591]; ozone [PMID 32699268]; ribonucleotide; thapsigargin [PMID 22378314]; tunicamycin [PMID 22378314]; volatile organic compound [PMID 32699268].